EC 2.3.1.293: meromycolic acid 3-oxoacyl-(acyl carrier protein) synthase I (BRENDA)
KEGG pathways: Fatty acid biosynthesis
MetaCyc pathways: mycolate biosynthesis

Protein:
- Mycobacterium tuberculosis, Mycolicibacterium smegmatis, Mycolicibacterium smegmatis mc2155, Mycobacterium tuberculosis H37Rv [Kapilashrami 2013, Bhatt 2005, Kremer 2000, Machutta 2010, Mdluli 1998, Slayden 2002, Schaeffer 2004]
- kasA (P9WQD9); Mycobacterium tuberculosis, Mycobacterium tuberculosis ATCC 25618, Mycobacterium tuberculosis H37Rv [Lee 2024, Rudraraju 2022, Mtewa 2021]
- kasA (P9WQD9) (cf. EC 2.3.1.41); Mycobacterium tuberculosis, Mycobacterium tuberculosis H37Rv [Jayaraman 2019, Luckner 2009]

Natural substrates and products:
- the enzyme catalyzes the condensation steps from C18 to C34 long-chain fatty acids; Mycobacterium tuberculosis, Mycobacterium tuberculosis H37Rv [Kremer 2000]
- an acyl-[acyl-carrier protein] + malonyl-[acyl-carrier protein] -> a 3-oxoacyl-[acyl-carrier protein] + CO2 + [acyl-carrier protein]; Mycobacterium tuberculosis [Kapilashrami 2013]
- an ultra-long-chain mono-unsaturated acyl-[acyl-carrier protein] + a malonyl-[acyl-carrier protein] -> an ultra-long-chain mono-unsaturated 3-oxo-fatty acyl-[acp] + CO2 + an [acyl-carrier protein]; Mycobacterium tuberculosis, Mycobacterium tuberculosis H37Rv, Mycobacterium tuberculosis ATCC 25618 [Lee 2024]
- an ultra-long-chain mono-unsaturated acyl-[acyl-carrier protein] + a malonyl-[acyl-carrier protein] -> an ultra-long-chain mono-unsaturated 3-oxo-fatty acyl-[acyl-carrier protein] + CO2 + a holo-[acyl-carrier protein]; Mycobacterium tuberculosis, Mycobacterium tuberculosis H37Rv, Mycobacterium tuberculosis ATCC 25618 [Lee 2024]
- an ultra-long-chain mono-unsaturated acyl-[acyl-carrier protein] + a malonyl-[acyl-carrier protein] -> an ultra-long-chain mono-unsaturated 3-oxo-fatty acyl-[acyl-carrier protein] + CO2 + an [acyl-carrier protein]; Mycobacterium tuberculosis, Mycobacterium tuberculosis H37Rv [Jayaraman 2019, Luckner 2009, Schaeffer 2004]
- an ultra-long-chain mono-unsaturated acyl-[acyl-carrier protein] + a malonyl-[acyl-carrier protein] -> an ultra-long-chain mono-unsaturated 3-oxo-fatty acyl-[acyl-carrier protein] + CO2 + an [acyl-carrier protein] (C16-C26); Mycobacterium tuberculosis, Mycobacterium tuberculosis H37Rv [Slayden 2002]
- an ultra-long-chain mono-unsaturated acyl-[acyl-carrier protein] + malonyl-[acyl-carrier protein AcpM] -> an ultra-long-chain mono-unsaturated 3-oxo-fatty acyl-[acyl-carrier protein] + CO2 + [acyl-carrier protein AcpM]; Mycobacterium tuberculosis [Machutta 2010]
- an ultra-long-chain mono-unsaturated acyl-[acyl-carrier protein] + palmitoyl-[acyl-carrier protein AcpM] -> an ultra-long-chain mono-unsaturated 3-oxo-fatty acyl-[acyl-carrier protein] + CO2 + [acyl-carrier protein AcpM]; Mycobacterium tuberculosis [Machutta 2010]
- an ultra-long-chain mono-unsaturated fatty acyl-[ACP] + malonyl-[ACP] + H+ -> a 3-oxo-ultra-long-chain mono-unsaturated fatty acyl-[ACP] + holo-[ACP] + CO2; Mycobacterium tuberculosis, Mycobacterium tuberculosis H37Rv, Mycobacterium tuberculosis ATCC 25618 [Mtewa 2021]

Substrates and products:
- the enzyme KasA catalyzes the reaction elongating only the acyl chain that is 16 carbon atoms in length or longer, substrate recognization and selection mechanism, and substrate binding structure, molecular dynamics simulations and free energy calculations, modeling, cooperativity of KasA, overview; Mycobacterium tuberculosis, Mycobacterium tuberculosis H37Rv, Mycobacterium tuberculosis ATCC 25618 [Lee 2024]
- an ultra-long-chain mono-unsaturated acyl-[acyl-carrier protein] + a malonyl-[acyl-carrier protein] -> an ultra-long-chain mono-unsaturated 3-oxo-fatty acyl-[acyl-carrier protein] + CO2 + a holo-[acyl-carrier protein] (the enzyme catalyzes the reaction elongating only the acyl chain that is 16 carbon atoms in length or longer); Mycobacterium tuberculosis, Mycobacterium tuberculosis H37Rv, Mycobacterium tuberculosis ATCC 25618 [Lee 2024]
- myristoyl-[acyl-carrier protein] + biotinylated malonyl-[acyl-carrier protein] -> ?; Mycobacterium tuberculosis [Schaeffer 2004]
- palmitoyl-CoA + malonyl-[acyl-carrier protein AcpM] -> ?; Mycobacterium tuberculosis, Mycobacterium tuberculosis H37Rv [Slayden 2002]

Activators (+):
- DMSO (about 130% activity at 2.5% (v/v) DMSO); Mycobacterium tuberculosis [Schaeffer 2004]

Inhibitors (-):
- (5R)-3-[2-(4-chlorophenyl)ethyl]-4-hydroxy-5-methyl-5-[(1E)-2-methylbuta-1,3-dien-1-yl]thiophen-2(5H)-one; Mycobacterium tuberculosis [Kapilashrami 2013]
- (5R)-3-[4-(4-chlorophenyl)butyl]-4-hydroxy-5-methyl-5-[(1E)-2-methylbuta-1,3-dien-1-yl]thiophen-2(5H)-one; Mycobacterium tuberculosis [Kapilashrami 2013]
- (5R)-3-[4-(4-fluorophenyl)butyl]-4-hydroxy-5-methyl-5-[(1E)-2-methylbuta-1,3-dien-1-yl]thiophen-2(5H)-one; Mycobacterium tuberculosis [Kapilashrami 2013]
- (5R)-3-[4-([1,1'-biphenyl]-4-yl)butyl]-4-hydroxy-5-methyl-5-[(1E)-2-methylbuta-1,3-dien-1-yl]thiophen-2(5H)-one; Mycobacterium tuberculosis [Kapilashrami 2013]
- (5R)-3-[6-([1,1'-biphenyl]-4-yl)hexanoyl]-4-hydroxy-5-methyl-5-[(1E)-2-methylbuta-1,3-dien-1-yl]thiophen-2(5H)-one; Mycobacterium tuberculosis [Kapilashrami 2013]
- (5R)-3-acetyl-4-hydroxy-5-methyl-5-[(1E)-2-methylbuta-1,3-dien-1-yl]thiophen-2(5H)-one; Mycobacterium tuberculosis [Kapilashrami 2013]
- (5R)-3-butanoyl-4-hydroxy-5-methyl-5-[(1E)-2-methylbuta-1,3-dien-1-yl]thiophen-2(5H)-one; Mycobacterium tuberculosis [Kapilashrami 2013]
- (5R)-3-ethyl-4-hydroxy-5-methyl-5-[(1E)-2-methylbuta-1,3-dien-1-yl]thiophen-2(5H)-one; Mycobacterium tuberculosis [Kapilashrami 2013]
- (5R)-3-hexadecanoyl-4-hydroxy-5-methyl-5-[(1E)-2-methylbuta-1,3-dien-1-yl]thiophen-2(5H)-one; Mycobacterium tuberculosis [Kapilashrami 2013]
- (5R)-4-hydroxy-5-methyl-5-[(1E)-2-methylbuta-1,3-dien-1-yl]-3-(propan-2-yl)thiophen-2(5H)-one; Mycobacterium tuberculosis [Kapilashrami 2013]
- (5R)-4-hydroxy-5-methyl-5-[(1E)-2-methylbuta-1,3-dien-1-yl]-3-(trifluoroacetyl)thiophen-2(5H)-one; Mycobacterium tuberculosis [Kapilashrami 2013]
- (5R)-4-hydroxy-5-methyl-5-[(1E)-2-methylbuta-1,3-dien-1-yl]-3-[2-(4-methylphenyl)ethyl]thiophen-2(5H)-one; Mycobacterium tuberculosis [Kapilashrami 2013]
- (5R)-4-hydroxy-5-methyl-5-[(1E)-2-methylbuta-1,3-dien-1-yl]thiophen-2(5H)-one; Mycobacterium tuberculosis [Kapilashrami 2013]
- (9Z,12Z)-octadeca-9,12-dienoic acid (isolated from Eichhornia crassipes (collected from Liwonde, Malawi, from the Shire between February and March of 2019) by alcoholic extraction and mass spectrometric analysis, protein-ligand interactions of the ligand with beta-ketoacyl-ACP synthase (KasA) in potential anti-tubercular drug design. Active site docking, the compound interacts only with residues phenylalanine 239 and proline 201); Mycobacterium tuberculosis [Mtewa 2021]
- 2,6-dimethyl-N-[1-(oxan-4-yl)piperidin-4-yl]-2,3-dihydroimidazo[1,2-a]pyridine-3-carboxamide; Mycobacterium tuberculosis [Lee 2024]
- 2-[(5R)-4-hydroxy-5-methyl-5-[(1E)-2-methylbuta-1,3-dien-1-yl]-2-oxo-2,5-dihydrothiophene-3-carbonyl]benzoic acid; Mycobacterium tuberculosis [Kapilashrami 2013]
- 3-acetyl thiolactomycin; Mycobacterium tuberculosis [Rudraraju 2022]
- 3-ethyl thiolactomycin; Mycobacterium tuberculosis [Rudraraju 2022]
- 3-propyl thiolactomycin; Mycobacterium tuberculosis [Rudraraju 2022]
- 3-trifluoroacetyl thiolactomycin; Mycobacterium tuberculosis [Rudraraju 2022]
- 4,4,4-trifluoro-N-(isoquinolin-6-yl)butane-1-sulfonamide; Mycobacterium tuberculosis [Rudraraju 2022]
- 4-[(4-fluorobenzene-1-sulfonyl)amino]-N-[[1-(4-[(5R)-4-hydroxy-5-methyl-5-[(1E)-2-methylbuta-1,3-dien-1-yl]-2-oxo-2,5-dihydrothiophen-3-yl]butyl)-1H-1,2,3-triazol-4-yl]methyl]benzamide; Mycobacterium tuberculosis [Kapilashrami 2013]
- 4-fluoro-N-(3-methyl-1H-indazol-5-yl)butane-1-sulfonamide (tr1DG167, inhibits mycolic acid synthesis upon interaction with the KasA substrate pocket); Mycobacterium tuberculosis [Lee 2024]
- 5-fluoro-N-(3-methyl-1H-indazol-6-yl)pentane-1-sulfonamide; Mycobacterium tuberculosis [Rudraraju 2022]
- 5-fluoro-N-(3-methyl-1H-indazol-6-yl)pentane-1-sulfonamide (interacts with residues proline 201, glutamine 120, alanine 119, leucine 116, glutamine 199, histadine 345, phenylalanine 239, glycine 240, and glycine 200); Mycobacterium tuberculosis [Mtewa 2021]
- cerulenin (natural product inhibitor); Mycobacterium tuberculosis [Kapilashrami 2013]
- Isonicotinic acid hydrazide (INH); Mycobacterium tuberculosis [Mtewa 2021]
- JSF-3285; Mycobacterium tuberculosis [Mtewa 2021]
- methyl (5R)-4-hydroxy-5-methyl-5-[(1E)-2-methylbuta-1,3-dien-1-yl]-2-oxo-2,5-dihydrothiophene-3-carboxylate; Mycobacterium tuberculosis [Kapilashrami 2013]
- N-(1-methyl-1H-indazol-6-yl)butane-1-sulfonamide (i.e. DG167); Mycobacterium tuberculosis [Rudraraju 2022]
- N-(1H-indazol-6-yl)butane-1-sulfonamide; Mycobacterium tuberculosis [Rudraraju 2022]
- N-(2,3-dihydro-1H-inden-5-yl)butane-1-sulfonamide (MIC value is 0.0163 mM); Mycobacterium tuberculosis [Rudraraju 2022]
- N-(2-cyano-3-methyl-1H-indol-6-yl)hexane-1-sulfonamide; Mycobacterium tuberculosis [Rudraraju 2022]
- N-(2-cyano-3-methyl-1H-indol-6-yl)pentane-1-sulfonamide; Mycobacterium tuberculosis [Rudraraju 2022]
- N-(3-methyl-1H-indazol-5-yl)butane-1-sulfonamide (tr2DG167, inhibits mycolic acid synthesis upon interaction with the KasA substrate pocket); Mycobacterium tuberculosis [Lee 2024]
- N-(3-methyl-1H-indazol-6-yl)butane-1-sulfonamide; Mycobacterium tuberculosis [Rudraraju 2022]
- platensimycin (natural product inhibitor); Mycobacterium tuberculosis [Kapilashrami 2013]
- thiolactomycin; Mycobacterium tuberculosis [Kremer 2000, Luckner 2009, Slayden 2002, Schaeffer 2004]
- thiolactomycin (TLM, thiolactomycin chemotype as a malonyl binding site inhibitor, binding structure of KasA mutant C171Q bound to the following TLM analogues. TLM inhibits all three annotated Mycobacterum tuberculosis beta-ketoacyl synthases, in descending order KasA > KasB > FabH. Binding structure and inhibition mechanism, interaction profiles for wild-type KasA with inhibitory componds, overview); Mycobacterium tuberculosis [Rudraraju 2022]
- thiolactomycin (natural product inhibitor, binding analysis with wild-type and mutant enzymes, overview. Structure-activity relationships of thiolactomycin and derivatives); Mycobacterium tuberculosis [Kapilashrami 2013]
- thiolactomycin (slow onset inhibitor); Mycobacterium tuberculosis [Machutta 2010]

Ki:
- 0.008 mM for (5R)-3-[6-([1,1'-biphenyl]-4-yl)hexanoyl]-4-hydroxy-5-methyl-5-[(1E)-2-methylbuta-1,3-dien-1-yl]thiophen-2(5H)-one (pH and temperature not specified in the publication); Mycobacterium tuberculosis [Kapilashrami 2013]
- 0.0082 mM for (5R)-3-acetyl-4-hydroxy-5-methyl-5-[(1E)-2-methylbuta-1,3-dien-1-yl]thiophen-2(5H)-one (pH and temperature not specified in the publication); Mycobacterium tuberculosis [Kapilashrami 2013]
- 0.0105 mM for JSF-3285 (pH and temperature not specified in the publication); Mycobacterium tuberculosis [Mtewa 2021]
- 0.0121 mM for (5R)-4-hydroxy-5-methyl-5-[(1E)-2-methylbuta-1,3-dien-1-yl]-3-(trifluoroacetyl)thiophen-2(5H)-one (pH and temperature not specified in the publication); Mycobacterium tuberculosis [Kapilashrami 2013]
- 0.0138 mM for (5R)-3-[4-([1,1'-biphenyl]-4-yl)butyl]-4-hydroxy-5-methyl-5-[(1E)-2-methylbuta-1,3-dien-1-yl]thiophen-2(5H)-one (pH and temperature not specified in the publication); Mycobacterium tuberculosis [Kapilashrami 2013]
- 0.0219 mM for methyl (5R)-4-hydroxy-5-methyl-5-[(1E)-2-methylbuta-1,3-dien-1-yl]-2-oxo-2,5-dihydrothiophene-3-carboxylate (pH and temperature not specified in the publication); Mycobacterium tuberculosis [Kapilashrami 2013]
- 0.032 mM for 4-[(4-fluorobenzene-1-sulfonyl)amino]-N-[[1-(4-[(5R)-4-hydroxy-5-methyl-5-[(1E)-2-methylbuta-1,3-dien-1-yl]-2-oxo-2,5-dihydrothiophen-3-yl]butyl)-1H-1,2,3-triazol-4-yl]methyl]benzamide (pH and temperature not specified in the publication); Mycobacterium tuberculosis [Kapilashrami 2013]
- 0.047 mM for (5R)-4-hydroxy-5-methyl-5-[(1E)-2-methylbuta-1,3-dien-1-yl]thiophen-2(5H)-one (pH and temperature not specified in the publication); Mycobacterium tuberculosis [Kapilashrami 2013]
- 0.0652 mM for (5R)-3-butanoyl-4-hydroxy-5-methyl-5-[(1E)-2-methylbuta-1,3-dien-1-yl]thiophen-2(5H)-one (pH and temperature not specified in the publication); Mycobacterium tuberculosis [Kapilashrami 2013]
- 0.069 mM for (5R)-3-[4-(4-fluorophenyl)butyl]-4-hydroxy-5-methyl-5-[(1E)-2-methylbuta-1,3-dien-1-yl]thiophen-2(5H)-one (pH and temperature not specified in the publication); Mycobacterium tuberculosis [Kapilashrami 2013]
- 0.0774 mM for (5R)-3-[4-(4-chlorophenyl)butyl]-4-hydroxy-5-methyl-5-[(1E)-2-methylbuta-1,3-dien-1-yl]thiophen-2(5H)-one (pH and temperature not specified in the publication); Mycobacterium tuberculosis [Kapilashrami 2013]
- 0.0928 mM for (5R)-4-hydroxy-5-methyl-5-[(1E)-2-methylbuta-1,3-dien-1-yl]-3-[2-(4-methylphenyl)ethyl]thiophen-2(5H)-one (pH and temperature not specified in the publication); Mycobacterium tuberculosis [Kapilashrami 2013]
- 0.102 mM for 2-[(5R)-4-hydroxy-5-methyl-5-[(1E)-2-methylbuta-1,3-dien-1-yl]-2-oxo-2,5-dihydrothiophene-3-carbonyl]benzoic acid (pH and temperature not specified in the publication); Mycobacterium tuberculosis [Kapilashrami 2013]
- 0.105 mM for (5R)-3-hexadecanoyl-4-hydroxy-5-methyl-5-[(1E)-2-methylbuta-1,3-dien-1-yl]thiophen-2(5H)-one (pH and temperature not specified in the publication); Mycobacterium tuberculosis [Kapilashrami 2013]
- 0.1754 mM for thiolactomycin (pH and temperature not specified in the publication); Mycobacterium tuberculosis [Kapilashrami 2013]
- 0.305 mM for (5R)-4-hydroxy-5-methyl-5-[(1E)-2-methylbuta-1,3-dien-1-yl]-3-(propan-2-yl)thiophen-2(5H)-one (pH and temperature not specified in the publication); Mycobacterium tuberculosis [Kapilashrami 2013]
- 0.345 mM for (9Z,12Z)-octadeca-9,12-dienoic acid (pH and temperature not specified in the publication); Mycobacterium tuberculosis [Mtewa 2021]
- 0.357 mM for (5R)-3-ethyl-4-hydroxy-5-methyl-5-[(1E)-2-methylbuta-1,3-dien-1-yl]thiophen-2(5H)-one (pH and temperature not specified in the publication); Mycobacterium tuberculosis [Kapilashrami 2013]
- 0.4 mM for (5R)-3-[2-(4-chlorophenyl)ethyl]-4-hydroxy-5-methyl-5-[(1E)-2-methylbuta-1,3-dien-1-yl]thiophen-2(5H)-one (pH and temperature not specified in the publication); Mycobacterium tuberculosis [Kapilashrami 2013]

IC50:
- 0.0047 mM for thiolactomycin (at pH 6.8 and 37°C); Mycobacterium tuberculosis [Schaeffer 2004]
- 0.0105 mM for 5-fluoro-N-(3-methyl-1H-indazol-6-yl)pentane-1-sulfonamide (pH and temperature not specified in the publication); Mycobacterium tuberculosis [Mtewa 2021]
- 0.252 mM for thiolactomycin (apoenzyme, at pH 8.5 and 25°C); Mycobacterium tuberculosis [Machutta 2010]
- 0.345 mM for (9Z,12Z)-octadeca-9,12-dienoic acid (pH and temperature not specified in the publication); Mycobacterium tuberculosis [Mtewa 2021]

KM:
- 0.0026 mM for palmitoyl-[acyl-carrier protein AcpM] (at pH 8.5 and 25°C); Mycobacterium tuberculosis [Machutta 2010]
- 0.003 mM for myristoyl-[acyl-carrier protein] (at pH 6.8 and 37°C); Mycobacterium tuberculosis [Schaeffer 2004]
- 0.005 mM for biotinylated malonyl-[acyl-carrier protein] (at pH 6.8 and 37°C); Mycobacterium tuberculosis [Schaeffer 2004]

kcat:
- 0.533 s-1 for palmitoyl-[acyl-carrier protein AcpM] (at pH 8.5 and 25°C); Mycobacterium tuberculosis [Machutta 2010]

kcat/KM:
- 205 mM-1 s-1 for palmitoyl-[acyl-carrier protein AcpM] (at pH 8.5 and 25°C); Mycobacterium tuberculosis [Machutta 2010]

Function:
- the catalytic triad comprises residues Cys171, His311, and His345. These catalytic residues are in a neutral state in the resting state and are activated to a zwitterionic state upon substrate binding to attack the substrate. Cys171 is supposed to be activated by the proton transfer from Cys171 to His311 via a mediating water molecule. In the vicinity of the catalytic triad, another important residue, Phe404, is located in front of an acyl binding channel and acts as a gatekeeper of the channel. The conformational change of Phe404 from closed to open conformation triggers the activation of catalytic residues through computer simulations. Structure-function analysis, cooperativity of KasA, modeling, overview; Mycobacterium tuberculosis [Lee 2024]
- malfunction (depletion of the enzyme leads to mycobacterial cell lysis and inhibition of alpha and epoxy mycolate biosynthesis and to accumulation of alpha'-mycolates); Mycolicibacterium smegmatis [Bhatt 2005]
- metabolism (an essential enzyme in the mycobacterial fatty acid biosynthesis (FAS-II) pathway, type II fatty acid biosynthesis pathway overview); Mycobacterium tuberculosis [Kapilashrami 2013]
- metabolism (key enzyme of mycolic acid biosynthesis); Mycolicibacterium smegmatis [Bhatt 2005]
- metabolism (the enzyme is involved in fatty acid and mycolic acid biosynthesis); Mycobacterium tuberculosis [Kremer 2000]
- metabolism (when KasB is coexpressed with enzyme KasA, it appears to be capable of facilitating the production of lipids of the length of full meromycolic acids. KasB therefore may accept primers directly from KasA that average 40 carbons in length. KasA and KasB thus function in tandem to carrier out acyl chain elongation to achieve meromycolic acid synthesis from acyl primers provided by type I fatty acid synthase system); Mycobacterium tuberculosis [Slayden 2002]
- physiological function (KasA is an enzyme involved in fatty acid sythesis, FAS II, and it catalyzes a condensation reaction where a malonyl residue is added to a long acyl chain, and therefore, elongates the original acyl chain further by two carbon units. KasA catalyzes the reaction elongating only the acyl chain that is 16 carbon atoms in length or longer); Mycobacterium tuberculosis [Lee 2024]
- physiological function (beta-ketoacyl-ACP synthase (KasA) is the only essential member of three beta-ketoacyl synthases encoded in the Mycobacterium tuberculosis genome. KasA catalyzes the 2-carbon elongation of growing fatty acyl chains in the FAS-II pathway, critical to the biosynthesis of mycolic acids and consequently, the bacterial cell wal); Mycobacterium tuberculosis [Mtewa 2021]

Localisation:
- cytosol; Mycobacterium tuberculosis [Kremer 2000]

Variants:
- C171Q (acyl-enzyme mimic); Mycobacterium tuberculosis [Luckner 2009]
- C171Q (site-directed mutagenesis, ligand binding and active site structure analysis); Mycobacterium tuberculosis [Kapilashrami 2013]
- C171Q (site-directed mutagenesis, the mutant mimics acylated wild-type KasA); Mycobacterium tuberculosis [Rudraraju 2022]
- C171Q (the mutant mimics the acyl-enzyme intermediate); Mycobacterium tuberculosis [Machutta 2010]
- D66N (dimer non-active site mutant protein displays much more structural flexibility than wild type at the ligand binding site); Mycobacterium tuberculosis [Jayaraman 2019]
- D66N (the mutation occurs in isonicotinic acid hydrazide-resistant clinical isolates of Mycobacterium tuberculosis); Mycobacterium tuberculosis [Mdluli 1998]
- F413L (dimer non-active site mutant protein displays much more structural flexibility than wild type at the ligand binding site); Mycobacterium tuberculosis [Jayaraman 2019]
- F413L (the mutation occurs in isonicotinic acid hydrazide-resistant clinical isolates of Mycobacterium tuberculosis); Mycobacterium tuberculosis [Mdluli 1998]
- G269S (dimer non-active site mutant protein displays much more structural flexibility than wild type at the ligand binding site); Mycobacterium tuberculosis [Jayaraman 2019]
- G269S (the S mutation may affect targeting of the inhibitor thiolactomycin to the enzyme); Mycobacterium tuberculosis [Kremer 2000]
- G269S (the mutation occurs in isonicotinic acid hydrazide-resistant clinical isolates of Mycobacterium tuberculosis); Mycobacterium tuberculosis [Mdluli 1998]
- G312S (dimer non-active site mutant protein displays much more structural flexibility than wild type at the ligand binding site); Mycobacterium tuberculosis [Jayaraman 2019]
- G312S (the mutation occurs in isonicotinic acid hydrazide-resistant clinical isolates of Mycobacterium tuberculosis); Mycobacterium tuberculosis [Mdluli 1998]

Subunits:
- x * 43000, SDS-PAGE; Mycobacterium tuberculosis [Kremer 2000]
- x * 43300, calculated from amino acid sequence; Mycobacterium tuberculosis [Mdluli 1998, Slayden 2002]
- x * 45000, SDS-PAGE; Mycobacterium tuberculosis [Slayden 2002]
- homodimer; Mycobacterium tuberculosis [Lee 2024]
- homodimer (x-ray crystallography); Mycobacterium tuberculosis [Lee 2024]

pH optimum:
- 8.5; Mycobacterium tuberculosis [Slayden 2002]

Crystal structure:
- analysis of the crystal structure of KasA homodimer from Mycobacterium tuberculosis, PDB ID: 2WGD; Mycobacterium tuberculosis [Lee 2024]
- apo-enzyme and mutant C171Q bound to thiolactomycin, vapor diffusion method, using 10% (v/v) isopropanol, 0.2 M NaCl, 0.1 M HEPES pH 7.5 and 10 mM tris(2-carboxyethyl)phosphine hydrochloride (for apoenzyme), or 20% (w/v) polyethylene glycol 3350 and 0.2 M potassium formate (for mutant C171Q); Mycobacterium tuberculosis [Luckner 2009]

Cloning:
- expressed in Mycobacterium bovis BCG vaccine strain 1173P2; Mycobacterium tuberculosis [Kremer 2000]
- expressed in Mycobacterium smegmatis; Mycobacterium tuberculosis [Slayden 2002]
- expressed in Mycobacterium smegmatis strain mc2155; Mycobacterium tuberculosis [Machutta 2010, Luckner 2009]
- gene kasA, recombinant expression in Mycobacterium smegmatis strain mc2155; Mycobacterium tuberculosis [Kapilashrami 2013]

Purification:
- HisTrap column chromatography, MonoQ column chromatography and Superdex S200 gel filtration; Mycobacterium tuberculosis [Luckner 2009]
- metal ion affinity chromatography and G-25 resin gel filtration; Mycobacterium tuberculosis [Machutta 2010]

Application:
- drug development (beta-ketoacyl ACP synthase I (KasA) is a promising drug target against tuberculosis because it plays a pivotal role in the survival of Mycobacterium tuberculosis); Mycobacterium tuberculosis [Lee 2024]

Names used:
- 3-oxoacyl-[acyl-carrier-protein] synthase 1 (SwissProt); Mycobacterium tuberculosis [Lee 2024, Rudraraju 2022, Mtewa 2021]
- beta-ketoacyl ACP synthase; Mycobacterium tuberculosis [Mdluli 1998]
- beta-ketoacyl ACP synthase I; Mycobacterium tuberculosis [Jayaraman 2019, Luckner 2009, Lee 2024]
- beta-ketoacyl acyl carrier protein; Mycobacterium tuberculosis [Rudraraju 2022]
- beta-ketoacyl acyl carrier protein synthase; Mycobacterium tuberculosis [Mdluli 1998]
- beta-ketoacyl-ACP synthase; Mycobacterium tuberculosis [Mtewa 2021]
- beta-ketoacyl-AcpM synthase; Mycobacterium tuberculosis [Machutta 2010]
- beta-ketoacyl-AcpM synthase A; Mycobacterium tuberculosis [Kapilashrami 2013]
- beta-ketoacyl-acyl carrier protein synthase; Mycolicibacterium smegmatis, Mycobacterium tuberculosis [Bhatt 2005, Machutta 2010, Schaeffer 2004]
- beta-ketoacyl-acyl-carrier protein synthase; Mycobacterium tuberculosis [Kremer 2000]
- beta-ketoacylacyl synthase; Mycobacterium tuberculosis [Slayden 2002]
- KasA; Mycobacterium tuberculosis, Mycolicibacterium smegmatis [Kapilashrami 2013, Jayaraman 2019, Bhatt 2005, Kremer 2000, Machutta 2010, Mdluli 1998, Luckner 2009, Slayden 2002, Schaeffer 2004, Lee 2024, Rudraraju 2022, Mtewa 2021]
- Rv2245; Mycobacterium tuberculosis [Kremer 2000]

References:
[Kapilashrami 2013] Kapilashrami, K.; Bommineni, G.R.; Machutta, C.A.; Kim, P.; Lai, C.T.; Simmerling, C.; Picart, F.; Tonge, P.J. Thiolactomycin-based beta-ketoacyl-AcpM synthase A (KasA) inhibitors: fragment-based inhibitor discovery using transient one-dimensional nuclear overhauser effect NMR spectroscopy (2013), J. Biol. Chem., 288, 6045-6052.
[Jayaraman 2019] Jayaraman, M.; Rajendra, S.; Ramadas, K. Structural insight into conformational dynamics of non-active site mutations in KasA A Mycobacterium tuberculosis target protein (2019), Gene, 720, 144082 .
[Bhatt 2005] Bhatt, A.; Kremer, L.; Dai, A.Z.; Sacchettini, J.C.; Jacobs, W.R. Conditional depletion of KasA, a key enzyme of mycolic acid biosynthesis, leads to mycobacterial cell lysis (2005), J. Bacteriol., 187, 7596-7606 .
[Kremer 2000] Kremer, L.; Douglas, J.D.; Baulard, A.R.; Morehouse, C.; Guy, M.R.; Alland, D.; Dover, L.G.; Lakey, J.H.; Jacobs, W.R.; Brennan, P.J.; Minnikin, D.E.; Besra, G.S. Thiolactomycin and related analogues as novel anti-mycobacterial agents targeting KasA and KasB condensing enzymes in Mycobacterium tuberculosis (2000), J. Biol. Chem., 275, 16857-16864 .
[Machutta 2010] Machutta, C.A.; Bommineni, G.R.; Luckner, S.R.; Kapilashrami, K.; Ruzsicska, B.; Simmerling, C.; Kisker, C.; Tonge, P.J. Slow onset inhibition of bacterial beta-ketoacyl-acyl carrier protein synthases by thiolactomycin (2010), J. Biol. Chem., 285, 6161-6169 .
[Mdluli 1998] Mdluli, K.; Slayden, R.A.; Zhu, Y.; Ramaswamy, S.; Pan, X.; Mead, D.; Crane, D.D.; Musser, J.M.; Barry, C.E. Inhibition of a Mycobacterium tuberculosis beta-ketoacyl ACP synthase by isoniazid (1998), Science, 280, 1607-1610 .
[Luckner 2009] Luckner, S.; Machutta, C.; Tonge, P.; Kisker, C. Crystal structures of Mycobacterium tuberculosis KasA show mode of action within cell wall biosynthesis and its inhibition by thiolactomycin (2009), Structure, 17, 1004-1013 .
[Slayden 2002] Slayden, R.; Barry III, C. The role of KasA and KasB in the biosynthesis of meromycolic acids and isoniazid resistance in Mycobacterium tuberculosis (2002), Tuberculosis, 82, 149-160 .
[Schaeffer 2004] Schaeffer, M.L.; Carson, J.D.; Kallender, H.; Lonsdale, J.T. Development of a scintillation proximity assay for the Mycobacterium tuberculosis KasA and KasB enzymes involved in mycolic acid biosynthesis (2004), Tuberculosis, 84, 353-360 .
[Lee 2024] Lee, W. Mechanistic insight into how beta-ketoacyl ACP synthase I (KasA) recognizes the fatty acid chain length of its substrate (2024), ChemPlusChem, 89, e202300568.
[Rudraraju 2022] Rudraraju, R.S.; Daher, S.S.; Gallardo-Macias, R.; Wang, X.; Neiditch, M.B.; Freundlich, J.S. Mycobacterium tuberculosis KasA as a drug target structure-based inhibitor design (2022), Front. Cell. Infect. Microbiol., 12, 1008213.
[Mtewa 2021] Mtewa, A.G.; Bvunzawabaya, J.T.; Ngwira, K.J.; Lampiao, F.; Maghembe, R.; Okella, H.; Weisheit, A.; Tolo, C.U.; Ogwang, P.E.; Sesaazi, D.C. Ligand-protein interactions of plant-isolated (9z,12z)-octadeca-9,12-dienoic acid with beta-ketoacyl-Acp synthase (KasA) in potential anti-tubercular drug designing (2021), Sci. Afr., 12, e00824.